Ortholog: protein dispatched 2
KEGG ortholog K24681
Symbol: DISP2

Functional classification:
* KEGG Orthology (KO) > Brite Hierarchies > Protein families: signaling and cellular processes > Domain-containing proteins not elsewhere classified
* Domain-containing proteins not elsewhere classified > Other domain-containing proteins > Patched domain-containing proteins

Genes in model organisms:
* Homo sapiens (human): DISP2
* Mus musculus (house mouse): Disp2
* Rattus norvegicus (rat): Disp2
* Danio rerio (zebrafish): disp2

Cross-references:
* TC: 2.A.6.9

References:
* Ma Y et al. Hedgehog-mediated patterning of the mammalian embryo requires transporter-like function of dispatched. Cell 111:63-75 (2002) PMID:12372301
